Organism: Campylobacter fetus subsp. fetus (strain 82-40)

Sub-pathway: lipid IV(A) from (3R)-3-hydroxytetradecanoyl-[acyl-carrier-protein] and UDP-N-acetyl-alpha-D-glucosamine
Step 2 of 6: UDP-3-O-acyl-N-acetylglucosamine deacetylase, gene lpxC (CFF8240_1497), UniProt A0RQZ8, EC 3.5.1.108
  a UDP-3-O-[(3R)-3-hydroxyacyl]-N-acetyl-alpha-D-glucosamine + H2O = a UDP-3-O-[(3R)-3-hydroxyacyl]-alpha-D-glucosamine + acetate [RHEA:67816]
  Cofactors: Zn(2+)
  Evidence for the pathway: by sequence model

Pathway: lipid IV(A) biosynthesis (glycolipid biosynthesis) in Campylobacter fetus subsp. fetus (strain 82-40).
